Reaction: beta-D-galactose + MGDG = 2,3-Di-O-acyl-1-O-(6-O-alpha-D-galactosyl-beta-D-galactosyl)-D- glycerol + H2O
Mass and charge balanced.
Compounds:
- beta-D-galactose (MNXM112; chebi:27667), C6H12O6, charge 0, SMILES OC[C@H]1O[C@@H](O)[C@H](O)[C@@H](O)[C@H]1O
- MGDG (MNXM741363; seedM:cpd12371), C11H16O10*2, charge 0, SMILES [*]C(=O)OC[C@H](CO[C@@H]1O[C@H](CO)[C@H](O)[C@H](O)[C@H]1O)OC([*])=O
- 2,3-Di-O-acyl-1-O-(6-O-alpha-D-galactosyl-beta-D-galactosyl)-D- glycerol (MNXM34411; seedM:cpd12633), C17H26O15*2, charge 0, SMILES [*]C(=O)OC[C@H](CO[C@@H]1O[C@H](CO[C@H]2O[C@H](CO)[C@H](O)[C@H](O)[C@H]2O)[C@H](O)[C@H](O)[C@H]1O)OC([*])=O
- H2O (WATER; mnx:WATER), H2O, charge 0, SMILES [H]O[H]

The same reaction in each source database:
- ModelSEED: H2O + 2,3-Di-O-acyl-1-O-(6-O-alpha-D-galactosyl-beta-D-galactosyl)-D- glycerol = beta D-Galactose + MGDG

Names: Digalactosyl-diacylglycerol galactohydrolase; R04470; alpha-galactosidase
EC numbers: 3.2.1.22 (alpha-galactosidase)
Source identifiers: ModelSEED rxn15468
MetaNetX MNXR173384
